PSB-0963
Type: synthetic organic

Targets:
- Ecto-5'-Nucleotidase [Nt5e] (inhibitor, inhibition, selective; pKi 6.8; rat; PMID 20146483)
- ectonucleoside triphosphate diphosphohydrolase 1 [ENTPD1] (inhibitor, inhibition; pKi 5.6; human; PMID 20146483)